Caption: Probable evolutionary fates of self-splicing introns. (A) Homing endonuclease-open reading frame (HE-ORF) of Group I introns follow the Goddard–Burt life cycle, with slightly altered fates in bacterial derived organelles (mitochondria and chloroplasts) and archaeal derived nuclear genomes. (i) For bacterial derived organelles, the Group I ribozyme is conserved in the absence of tRNA endonuclease and ligase and is eventually lost during evolution when the intron function is lost or becomes redundant; (ii) For archaea derived nuclear genomes, the Group I ribozyme ability was lost in favor of an alternate intron removal pathway recruiting the tRNA endonuclease and ligase. Because of this recruitment, the Group I introns in archaea have probably evolved into BHB introns, both can encode homing endonucleases and these intron types can be distinguished by computational approaches []. (B) Origin of spliceosome from Group II introns involves domestication of the self-splicing introns (during eukaryogenesis) and recruitment of protein components into the spliceosome. The order of intron decay and protein recruitment is debatable; (i) Recruitment-first theory: recruitment of Smith antigen (Sm) protein cofactors, followed by RNA helicase (with probable exosomal function); subsequent partial degeneration of the introns []; (ii) Decay-first theory: decay of self-splicing introns, requiring the recruitment of Group II-derived RNAs, which evolved into the small nuclear RNAs (snRNAs), and associated Sm proteins []; (iii) ‘Frozen event’ theory: starts with RNA components, at least U6 snRNA, associated with a homomeric, and later heteromeric Sm-like (Lsm) ring whose interaction can be seen as a ‘frozen event’; addition of other snRNAs, accompanied by the Sm ring. Irrespective of the order of events, eventually intron degradation and substitution of Group II intron activity by reverse transcriptase (RT)-like pre-mRNA splicing factor 8 (Prp8) activity led to the emergence of the complex spliceosome in the last common eukaryotic ancestor (LECA) [].
Paper: Organellar Introns in Fungi, Algae, and Plants. Jigeesha Mukhopadhyay, et al. Cells. 2021 Aug;10(8):2001. PMC8393795, F2
Pathway figure: Organellar Introns in Fungi, Algae, and Plants
